Candidate Homo sapiens genes, from OCR of the figure and alias matching: CIT, MAL, CP

Caption: Differentially regulated metabolic fluxes and metabolites in gluconeogenesis (A), pentose phosphate pathway (B), TCA cycle (C), arginine biosynthesis pathways (D), and respiratory chain (E) under 2-mg/liter colistin treatment for 1 h. The specific flux values under control and colistin treatment are denoted in the format fluxcontrol/fluxcolistin. Significantly altered metabolites from metabolomics data are highlighted in purple with fold change to the side. The metabolite abbreviations are as follows: G6P, glucose 6-phosphate; F6P, fructose 6-phosphate; FBP, fructose 1,6-biphosphate; DHAP, dihydroxyacetone phosphate; G3P, glyceraldehyde 3-phosphate; 1,3-DPG, 1,3-bisphosphoglycerate; 3PG, 3-phosphoglycerate; 2PG, 2-phosphoglycerate; PEP, phosphoenolpyruvate; PYR, pyruvate; MAL, (S)-malate; OAA, oxaloacetate; Ru5P, ribulose 5-phosphate; R5P, ribose 5-phosphate; Xu5P, xylulose 5-phosphate; S7P, sedoheptulose 7-phosphate; PRPP, phosphoribosyl pyrophosphate; AcCoA, acetyl-CoA; CIT, citrate; ACON, cis-aconitate; ICIT, isocitrate; α-KG, α-ketoglutarate; SUCC-CoA, succinyl-CoA; SUCC, succinate; FUM, fumarate; ARG, l-arginine; GLU, l-glutamate; NAcGLU, N-acetyl-glutamate; NAcGLUP, N-acetyl-γ-glutamyl-phosphate; NAcGLU5SAD, N-acetyl-l-glutamate-5-semialdehyde; NAcORN, N-acetyl-ornithine; ORN, l-ornithine; CP, carbamoyl phosphate; HCO3, bicarbonate; CITR, l-citrulline; ARGSUCC, argininosuccinate; UQL, ubiquinol-8; UQN, ubiquinone-8; IM, inner membrane.
Paper: Metabolic Responses to Polymyxin Treatment in Acinetobacter baumannii ATCC 19606: Integrating Transcriptomics and Metabolomics with Genome-Scale Metabolic Modeling. Yan Zhu, et al. mSystems. 2019 Jan-Feb;4(1):e00157-18. PMC6365644, F4
Pathway figure: Differentially regulated metabolic fluxes and metabolites in gluconeogenesis (A), pentose phosphate pathway (B), TCA cycle (C), arginine biosynthesis pathways (D), and respiratory chain (E) under 2-mg/liter colistin treatment for 1 h
